Organism: Homo sapiens

Complexes listed under this subunit:
1. [this subunit] x2 [PDB; PDB:1e7k]

Subunit: SNU13